Organism: Vibrio vulnificus (strain CMCP6)

Sub-pathway: chorismate from D-erythrose 4-phosphate and phosphoenolpyruvate
Step 2 of 7: 3-dehydroquinate synthase, gene aroB (VV1_1383), UniProt Q8DCM0, EC 4.2.3.4
  7-phospho-2-dehydro-3-deoxy-D-arabino-heptonate = 3-dehydroquinate + phosphate [RHEA:21968]
  Cofactors: NAD(+), Co(2+), Zn(2+)
  Location: Cytoplasm
  Function: Catalyzes the conversion of 3-deoxy-D-arabino-heptulosonate 7-phosphate (DAHP) to dehydroquinate (DHQ).
  Evidence for the pathway: by sequence model
Step 3 of 7: 3-dehydroquinate dehydratase, gene aroQ (VV1_1236), UniProt Q8DD00, EC 4.2.1.10
  3-dehydroquinate = 3-dehydroshikimate + H2O [RHEA:21096]
  Evidence for the pathway: by sequence model
Step 4 of 7: Shikimate dehydrogenase (NADP(+)), gene aroE (VV1_1057), UniProt Q8DDD4, EC 1.1.1.25
  shikimate + NADP(+) = 3-dehydroshikimate + NADPH + H(+) [RHEA:17737]
  Evidence for the pathway: by sequence model
Step 5 of 7: Shikimate kinase, gene aroK (VV1_1382), UniProt Q8DCM1, EC 2.7.1.71
  shikimate + ATP = 3-phosphoshikimate + ADP + H(+) [RHEA:13121]
  Cofactors: Mg(2+)
  Location: Cytoplasm
  Evidence for the pathway: by sequence model
Step 7 of 7: Chorismate synthase, gene aroC (VV1_1981), UniProt Q8DB42, EC 4.2.3.5
  5-O-(1-carboxyvinyl)-3-phosphoshikimate = chorismate + phosphate [RHEA:21020]
  Cofactors: FMNH2
  Function: Catalyzes the anti-1,4-elimination of the C-3 phosphate and the C-6 proR hydrogen from 5-enolpyruvylshikimate-3-phosphate (EPSP) to yield chorismate, which is the branch point compound that serves as the starting substrate for the three terminal pathways of aromatic amino acid biosynthesis. This reaction introduces a second double bond into the aromatic ring system.
  Evidence for the pathway: by sequence model

Pathway: chorismate biosynthesis (metabolic intermediate biosynthesis) in Vibrio vulnificus (strain CMCP6).
